A biochemical reaction

## Equation
trans-Cinnamoyl beta-D-glucoside + Alcohol <=> Alkyl cinnamate + D-Glucose

## Compounds
D-Glucose (C00031, C6H12O6)
Alcohol (C00069, HOR)
trans-Cinnamoyl beta-D-glucoside (C04164, C15H18O7)
Alkyl cinnamate (C06357, C9H7O2R)

## Substrate-product pairs
D-Glucose / trans-Cinnamoyl beta-D-glucoside (RC00055)
Alcohol / Alkyl cinnamate (RC00339)

Name of this reaction: 1-O-trans-cinnamoyl-beta-D-glucopyranose:alcohol O-cinnamoyltransferase
KEGG reaction R04411

## Enzymes
alcohol O-cinnamoyltransferase (EC 2.3.1.152)

## Cross-references
RHEA: 23527
